EPO receptor signaling
Rattus norvegicus pathway, WikiPathways WP1284
This pathway was inferred from Homo sapiens pathway WP581(r22574)] with a 100% conversion rate.
Classified as: erythropoietin signaling pathway

The erythropoietin receptor is a 66 kDa peptide and is a member of the cytokine receptor family. The receptor is tyrosine phosphorylated upon binding by erythropoietin and associates with and activates the tyrosine kinase, JAK2, which activates different intracellular pathways including: Ras/MAP kinase, phosphatidylinositol 3-kinase and STAT transcription factors. The stimulated erythropoietin receptor appears to have a role in erythroid cell survival. Defects in the erythropoietin receptor may produce erythroleukemia and familial erythrocytosis. Source: Wikipedia

This pathway is based on ScienceSlides.

How the pathway is wired (the order is not curated; it follows the arrows of the diagram):
1. Epo leads to Epor
2. Ptpru inhibits Jak2
3. Jak2 leads to P; P (2xStat1 complex)
4. P (Grb2:Raf1:Sos1:Irs2:Jak2:Irs1:Rasa1 complex) leads to Map2k1
5. P leads to P; P (Stat5b:Stat5a complex)
6. Socs1:Cish complex inhibits Jak2
7. P leads to P; P (2xStat3 complex)

Members (26): Epor, Jak2, Src, Pik3cg, Grb2, Epo, Shc1, Pdk1, Stat1, Mapk3, Map2k1, Map2k2, Akt1, Mapk1, Socs1, Stat5b, Cish, Stat5a, Stat3, Ptprc, Ptpru, Raf1, Sos1, Irs2, Irs1, Rasa1

References:
- Lacombe C et al. (1999) The molecular biology of erythropoietin. Nephrol Dial Transplant. PMID 10334664
- Zhu Y et al. (1994) The molecular physiology of erythropoietin and the erythropoietin receptor. Curr Opin Hematol. PMID 9371269